Left side:
- (5Z)-octenoyl-CoA [(5Z)-octenoyl-CoA(4−)]: CHEBI:233856; formula C29H44N7O17P3S, charge -4; SMILES CC/C=C\CCCC(=O)SCCNC(=O)CCNC(=O)[C@H](O)C(C)(C)COP(=O)([O-])OP(=O)([O-])OC[C@H]1O[C@@H](n2cnc3c(N)ncnc32)[C@H](O)[C@@H]1OP(=O)([O-])[O-]
- oxidized [electron-transfer flavoprotein]: GENERIC:10685; reactive part FAD (CHEBI:57692)
- H(+) [hydron]: CHEBI:15378; formula H, charge 1; SMILES [H+]
Right side:
- (2E,5Z)-octadienoyl-CoA [(2E,5Z)-octadienoyl-CoA(4−)]: CHEBI:131990; formula C29H42N7O17P3S, charge -4; SMILES CC/C=C\C/C=C/C(=O)SCCNC(=O)CCNC(=O)[C@H](O)C(C)(C)COP(=O)([O-])OP(=O)([O-])OC[C@H]1O[C@@H](n2cnc3c(N)ncnc32)[C@H](O)[C@@H]1OP(=O)([O-])[O-]
- reduced [electron-transfer flavoprotein]: GENERIC:10686; reactive part FADH2 (CHEBI:58307)
Reaction SMILES (left to right): CC/C=C\CCCC(=O)SCCNC(=O)CCNC(=O)[C@H](O)C(C)(C)COP(=O)([O-])OP(=O)([O-])OC[C@H]1O[C@@H](N2C=NC3=C2N=CN=C3N)[C@H](O)[C@@H]1OP(=O)([O-])[O-].CC1=CC2=C(C=C1C)N(C[C@H](O)[C@H](O)[C@H](O)COP(=O)([O-])OP(=O)([O-])OC[C@H]1O[C@@H](N3C=NC4=C3N=CN=C4N)[C@H](O)[C@@H]1O)C1=NC(=O)[N-]C(=O)C1=N2.[H+]>>CC/C=C\C/C=C/C(=O)SCCNC(=O)CCNC(=O)[C@H](O)C(C)(C)COP(=O)([O-])OP(=O)([O-])OC[C@H]1O[C@@H](N2C=NC3=C2N=CN=C3N)[C@H](O)[C@@H]1OP(=O)([O-])[O-].CC1=CC2=C(C=C1C)N(C[C@H](O)[C@H](O)[C@H](O)COP(=O)([O-])OP(=O)([O-])OC[C@H]1O[C@@H](N3C=NC4=C3N=CN=C4N)[C@H](O)[C@@H]1O)C1=C(N2)C(=O)NC(=O)N1
Status: preliminary, chemically balanced.

Literature: PMID:26474213

These participants make up RHEA:84615: (5Z)-octenoyl-CoA + oxidized [electron-transfer flavoprotein] + H(+) = (2E,5Z)-octadienoyl-CoA + reduced [electron-transfer flavoprotein]
Gene Ontology function: GO:0070991 medium-chain fatty acyl-CoA dehydrogenase activity
Comment: Inferred from experimental evidence in parent RHEA:14477.
Specific form of: a medium-chain 2,3-saturated fatty acyl-CoA + oxidized [electron-transfer flavoprotein] + H(+) = a medium-chain (2E)-enoyl-CoA + reduced [electron-transfer flavoprotein] (RHEA:14477)
